Text mining of the figure suggests these Homo sapiens genes: DAO, EGFR, GRB2, MOS, FLNA, JUN, TNF, TRAF2, FAS, DAXX, MAX, CD14, TAB2, TRAF6, ECSIT, NLK

Caption: Synopsis of significant mitogen-activated protein kinase (MAPK) signaling pathway in the subventricular zone (SVZ) of mice exposed to 1-methyl-4-phenyl-1,2,3,6-tetrahydropyridine (MPTP) according to the Kyoto Encyclopedia of Genes and Genomes (KEGG) analysis. Specifically, related genes were upregulated (red) such as FBJ murine osteosarcoma viral oncogene homolog (Fos), and nuclear receptor subfamily 4, group A, member 1 (Nr4a1).
Paper: Transcriptome profiling of the subventricular zone and dentate gyrus in an animal model of Parkinson's disease. Xin-Jie Bao, et al. Int J Mol Med. 2017 Sep;40(3):771-783. PMC5547956, F6
Pathway figure: Transcriptome profiling of the subventricular zone and dentate gyrus in an animal model of Parkinson's disease.
